MNXR99979: Beta-1,4 N-acetylgalactosaminyltransferase

Reaction: UDP-N-acetyl-alpha-D-galactosamine + Alpha-N-acetylneuraminosyl-(2->3)-beta-D-galactosyl-(1->4)-beta-D-glucosylceramide(1-) = UDP + N-acetyl-beta-D-galactosaminyl-(1->4)-[alpha-N-acetylneuraminosyl-(2->3)]-beta-D-galactosyl-beta-D-glucosyl-(1<->1)-ceramide anion
Not balanced or not checked.
Compounds:
- UDP-N-acetyl-alpha-D-galactosamine (MNXM1100890; chebi:67138), C17H25N3O17P2, charge -2, SMILES CC(=O)N[C@H]1[C@@H](OP(=O)([O-])OP(=O)([O-])OC[C@H]2O[C@@H](N3C=CC(=O)NC3=O)[C@H](O)[C@@H]2O)O[C@H](CO)[C@H](O)[C@@H]1O
- Alpha-N-acetylneuraminosyl-(2->3)-beta-D-galactosyl-(1->4)-beta-D-glucosylceramide(1-) (MNXM163732; biggM:gm3_cho)
- UDP (MNXM1102128; chebi:58223), C9H11N2O12P2, charge -3, SMILES O=C1C=CN([C@@H]2O[C@H](COP(=O)([O-])OP(=O)([O-])[O-])[C@@H](O)[C@H]2O)C(=O)N1
- N-acetyl-beta-D-galactosaminyl-(1->4)-[alpha-N-acetylneuraminosyl-(2->3)]-beta-D-galactosyl-beta-D-glucosyl-(1<->1)-ceramide anion (MNXM164935; biggM:gm2_cho)

The same reaction in each source database:
- BiGG GALGT2_cho (Beta-1,4 N-acetylgalactosaminyltransferase): H+ + UDP C9H11N2O12P2 + N-acetyl-beta-D-galactosaminyl-(1->4)-[alpha-N-acetylneuraminosyl-(2->3)]-beta-D-galactosyl-beta-D-glucosyl-(11)-ceramide anion = UDP-N-acetyl-D-galactosamine + Alpha-N-acetylneuraminosyl-(2->3)-beta-D-galactosyl-(1->4)-beta-D-glucosylceramide(1-); GM3
